SynGO synapse annotation of Cblb
Organism: Mus musculus
Type: Gene Ontology causal activity model
Rationale: Figure 1b: confocal imaging of immunofluorescence labeling for Cbl-b and PSD-95 (DLG4) in cultured spinal cord dorsal horn neurons showed partial co-localization. Imaging resolution was too low to pinpoint precise synaptic localization. Figure 2: Cbl-b specifically interacts with NMDAR subunit GluN2B (GRIN2B) in co-immunoprecipitations from spinal cord dorsal horn of adult mice and HEK293T cells. Figure 3: Cbl-b enhanced the ubiquitination and reduced the surface expression of GluN2B in spinal neuron cultures and HEK293T cells. Figure 4: Cbl-b promotes the developmental decline of synaptic GluN2B receptors.. Experimental description: M&M: "The primary neurons were cultured as described previously (26). Briefly, the mouse pups (P1) were decapitated, and the dorsal quadrants of spinal cords were dissected into ice-cold Hanks' balanced salt solution (HBSS) supplemented with 10 mM Hepes." antibody: rabbit anti-Cbl-b antibody (Proteintech, Rosemont, IL, USA)

Annotated activities:
1. activity of Cblb [cell-based assay, confocal microscopy, immunodetection assay: PMID 32606037]
   occurs in: postsynapse (part of glutamatergic synapse (part of spinal cord)) [PMID 32606037]

Gene products: Cblb